nyman3 (SBML model, repository ICB-DCM/solverstudy)

Organism: Mus musculus

Compartments: default (size 1) GO:0005623

Species
- IR: initial 8.94068; UniProt P15208 Insr
- IRS: initial 9.43998; UniProt P35569 Irs1
- IRSiP: initial 0.560018; KEGG C00562; UniProt P35569 Irs1
- IRi: initial 4.83864e-06; UniProt P15208 Insr
- IRiP: initial 0.424077; KEGG C00562; UniProt P15208 Insr
- IRins: initial 0.59689; UniProt P01325 Ins1; UniProt P15208 Insr
- IRp: initial 0.0383526; KEGG C00562; UniProt P15208 Insr
- X: initial 9.99636; FMA:74531
- Xp: initial 0.00364114; FMA:74531; KEGG C00562

Reactions
1. v1a: IR => IRins
   rate = k1a * ins * IR + k1aBasic * IR
2. v1b: IRins => IR
   rate = k1b * IRins
3. v1c: IRins => IRp
   rate = k1c * IRins
4. v1d: IRp => IRiP
   rate = k1d * IRp
5. v1e: IRiP => IRi
   modifier: Xp (raises the rate)
   rate = IRiP * (k1e + k1f * Xp / (1 + Xp))
6. v1g: IRp => IR
   rate = k1g * IRp
7. v1r: IRi => IR
   rate = k1r * IRi
8. v2: IRS => IRSiP
   modifiers: Xp (lowers the rate), IRp (raises the rate), IRiP (raises the rate)
   rate = k21 * IRS * (IRp + k22 * IRiP) / (1 + km23 * Xp)
9. v3: X => Xp
   modifier: IRSiP (raises the rate)
   rate = k3 * X * IRSiP
10. vm2: IRSiP => IRS
   rate = km2 * IRSiP
11. vm3: Xp => X
   rate = km3 * Xp

Rules and equations
- IRmem = (IRp + IRins + IR) * 10
- measIRp = (IRp + IRiP) * 31.8
- measIRS1 = IRSiP * 21.2

Parameters
ins = 100; k1a = 0.153418; k1aBasic = 0.0383389; k1b = 3.4699e-06; k1c = 0.574266; k1d = 4.78844; k1e = 5.25027e-05; k1f = 119.353; k1g = 4.14899; k1r = 37954.7; k21 = 538004; k22 = 1.7252e-06
k3 = 8.62917e-05; km2 = 262759; km23 = 88.9096; km3 = 0.132671